Activation of the IRB/Akt/p70S6K pathway in MCF-7 cells exposed to human sera with different metabolic characteristics and effect of Metformin treatment in obese patients
Sera from women with different metabolic and menopause states differentially regulate cell viability and Akt activation in a breast cancer in-vitro model. Laura C. Flores-García, et al. PLoS One. 2022;17(4):e0266073. PMC9004774, F6

Schematic representation of the activation of the IR-β/Akt/p70S6K pathway in MCF-7 cells exposed to human sera with different metabolic characteristics and effect of Metformin treatment in obese patients.

Automatic matches of the figure's words to Homo sapiens gene names (unchecked): AIMP2, AKT1, AKT2, AKT3, RPS6KB1, RPS6KB2, ANGPT1, ANGPT2, ANGPT4, AREG, BDNF, CSF1, EFNA1, EFNA2, EFNA3, EFNA4, EFNA5, EGF, EREG, FGF1, FGF10, FGF16, FGF17, FGF18, FGF19, FGF2, FGF20, FGF21, FGF22, FGF23, FGF3, FGF4, FGF5, FGF6, FGF7, FGF8, FGF9, FLT3LG, HGF, IGF1, IGF2, INS, KITLG, NGF, NTF3, NTF4, PDGFA, PDGFB, PDGFC, PDGFD, PGF, TGFA, VEGFA, VEGFB, VEGFC, VEGFD, NFKB1, RELA, RELB, REL, NFKB2, CRK, MAPK14, MAPK1, GRAP2, AHSA1, POLDIP2, MAPK11, MAPK12, MAPK13, CCL3, CXCL8
